Possible Homo sapiens genes, matched automatically to the figure's text: KEAP1, CYLD, RIPK1

Caption: IKK-CYLD-NRF2 interaction. (A): In the resting cell, a low NRF2 level is present due to the canonical KEAP1-NRF2 interaction and degradation. (B): Various stimuli that activate the IKK signaling pathway also cause mTORC1 activation and autophagy inhibition. mTORC1 reduces NRF2 degradation by phosphorylating p62 scaffold protein, enhancing the p62-KEAP-1 interaction. However, during the terminal phase of signaling, IKK-mediated phosphorylation-dependent deconjugating activity of CYLD inhibits mTORC1, while stimulating the autophagic pathway. Thus, the resultant mTORC1 inhibition and a decrease in p62 level due to the autophagic degradation results in the loss of the p62-KEAP1 relationship. The liberated KEAP1 degrades NRF2 and inhibits its transcription activity
Paper: IKK-mediated CYLD phosphorylation and cellular redox activity. Adnan Erol. Mol Med. 2022;28:14. PMC8811971, F1
Pathway figure: IKK-mediated CYLD phosphorylation and cellular redox activity
